Regulon: mftR regulon
Organism: Mycobacterium tuberculosis H37Rv
Source: Abasy Atlas

Activated targets (1):
- mftR, mycofactocin biosynthesis transcriptional regulator MftR: weak evidence

Repressed targets (4):
- Rv0441c, hypothetical protein: weak evidence
- mftB, mycofactocin system protein MftB: weak evidence
- metG, methionine--tRNA ligase: weak evidence
- arcA, arginine deiminase: weak evidence

Targets with no stated sign (122):
- Rv1456c, antibiotic ABC transporter permease: weak evidence
- aspC, aspartate aminotransferase: weak evidence
- Rv0232, transcriptional regulator: weak evidence
- Rv1481, membrane protein: weak evidence
- Rv2300c, metallo-hydrolase: weak evidence
- Rv2884, transcriptional regulator: weak evidence
- atsA, arylsulfatase AtsA: weak evidence
- Rv2567, alanine/leucine-rich protein: weak evidence
- Rv2566, hypothetical protein: weak evidence
- Rv1882c, short-chain type dehydrogenase/reductase: weak evidence
- Rv3529c, hypothetical protein: weak evidence
- lipT, carboxylesterase LipT: weak evidence
- Rv1000c, hypothetical protein: weak evidence
- parB, chromosome partitioning protein ParB: weak evidence
- lldD, L-lactate dehydrogenase: weak evidence
- embR, transcriptional regulator EmbR: weak evidence
- nuoI, NADH-quinone oxidoreductase subunit I: weak evidence
- nuoL, NADH-quinone oxidoreductase subunit L: weak evidence
- Rv0480c, amidohydrolase: weak evidence
- fadE5, acyl-CoA dehydrogenase FadE5: weak evidence
- PE_PGRS62, PE-PGRS family protein PE_PGRS62: weak evidence
- lppI, lipoprotein LppI: weak evidence
- rplR, 50S ribosomal protein L18: weak evidence
- mpt51, MPT51/MPB51 antigen: weak evidence
- lppP, lipoprotein LppP: weak evidence
- Rv1435c, hypothetical protein: weak evidence
- cfp29, hypothetical protein: weak evidence
- Rv1873, hypothetical protein: weak evidence
- PE_PGRS6, PE-PGRS family protein PE_PGRS6: weak evidence
- Rv0822c, hypothetical protein: weak evidence
- mazE4, antitoxin MazE4: weak evidence
- bacA, vitamin B12 transport ATP-binding protein BacA: weak evidence
- espA, ESX-1 secretion-associated protein EspA: weak evidence
- Rv2226, hypothetical protein: weak evidence
- Rv0750, hypothetical protein: weak evidence
- trmI, tRNA (adenine(58)-N(1))-methyltransferase: weak evidence
- rpmG2, 50S ribosomal protein L33: weak evidence
- fadE20, acyl-CoA dehydrogenase FadE20: weak evidence
- eccE5, ESX-5 type VII secretion system protein EccE: weak evidence
- TB9.4, hypothetical protein: weak evidence
- Rv2862c, hypothetical protein: weak evidence
- ppe10, PPE family protein PPE10: weak evidence
- omt, O-methyltransferase: weak evidence
- moaD1, molybdenum cofactor biosynthesis protein MoaD: weak evidence
- Rv1868, hypothetical protein: weak evidence
- htpX, protease HtpX: weak evidence
- Rv2331, hypothetical protein: weak evidence
- hspR, heat shock protein transcriptional repressor HspR: weak evidence
- Rv3037c, S-adenosylmethionine-dependent methyltransferase: weak evidence
- Rv2082, hypothetical protein: weak evidence
- mazF2, toxin MazF2: weak evidence
- eccB1, ESX-1 secretion system protein EccB: weak evidence
- Rv1504c: weak evidence
- Rv0454: weak evidence
- lprN, Mce family lipoprotein LprN: weak evidence
- Rv2777c, hypothetical protein: weak evidence
- tatD, deoxyribonuclease TatD: weak evidence
- tatB, Sec-independent protein translocase protein TatB: weak evidence
- Rv3679, anion transporter ATPase: weak evidence
- rpe, ribulose-phosphate 3-epimerase: weak evidence
- Rv1194c, hypothetical protein: weak evidence
- dinG, ATP-dependent helicase DinG: weak evidence
- mviN, peptidoglycan biosynthesis protein: weak evidence
- Rv1192, hypothetical protein: weak evidence
- garA, glycogen accumulation regulator GarA: weak evidence
- glyA2, serine hydroxymethyltransferase: weak evidence
- Rv0461, transmembrane protein: weak evidence
- Rv0463, membrane protein: weak evidence
- xerD, tyrosine recombinase XerD: weak evidence
- Rv0245, oxidoreductase: weak evidence
- celA2a: weak evidence
- Rv3747, hypothetical protein: weak evidence
- Rv3896c, hypothetical protein: weak evidence
- infA, translation initiation factor IF-1: weak evidence
- Rv2700, alanine-rich protein: weak evidence
- greA, transcription elongation factor GreA: weak evidence
- aglA, alpha-glucosidase AglA: weak evidence
- mmaA4, hydroxymycolate synthase MmaA4: weak evidence
- Rv1975, hypothetical protein: weak evidence
- moaB2, pterin-4-alpha-carbinolamine dehydratase: weak evidence
- Rv0071, maturase: weak evidence
- Rv2143, hypothetical protein: weak evidence
- Rv1765A: weak evidence
- Rv3856c, hypothetical protein: weak evidence
- Rv2060, integral membrane protein: weak evidence
- Rv1766, hypothetical protein: weak evidence
- Rv0396, hypothetical protein: weak evidence
- Rv0991c, hypothetical protein: weak evidence
- Rv1780, hypothetical protein: weak evidence
- Rv1265, hypothetical protein: weak evidence
- ppe68, PPE family protein PPE68: weak evidence
- Rv0381c, hypothetical protein: weak evidence
- rodA, cell division protein RodA: weak evidence
- Rv2331A, hypothetical protein: weak evidence
- Rv2779c, Lrp/AsnC family transcriptional regulator: weak evidence
- glmM, phosphoglucosamine mutase: weak evidence
- Rv0223c, aldehyde dehydrogenase: weak evidence
- ndkA, nucleoside diphosphate kinase: weak evidence
- Rv1319c, adenylate cyclase: weak evidence
- Rv0484c, short-chain type oxidoreductase: weak evidence
- Rv0890c, HTH-type transcriptional regulator: weak evidence
- Rv1460, transcriptional regulator: weak evidence
- coaX, type III pantothenate kinase: weak evidence
- PE_PGRS33, PE-PGRS family protein PE_PGRS33: weak evidence
- Rv3233c, pseudo: weak evidence
- Rv2287, Na(+)/H(+) transporter: weak evidence
- ppk2, polyphosphate kinase: weak evidence
- Rv3005c, hypothetical protein: weak evidence
- ilvG, acetolactate synthase large subunit IlvG: weak evidence
- ctaB, protoheme IX farnesyltransferase: weak evidence
- Rv3678c, hypothetical protein: weak evidence
- Rv3680, anion transporter ATPase: weak evidence
- Rv3209, threonine and proline-rich protein: weak evidence
- Rv0874c, hypothetical protein: weak evidence
- Rv1990A: weak evidence
- sucC, succinyl-CoA ligase subunit beta: weak evidence
- nrdI, NrdI protein: weak evidence
- PE17, PE family protein PE17: weak evidence
- Rv2840c, hypothetical protein: weak evidence
- Rv2410c, hypothetical protein: weak evidence
- espB, ESX-1 secretion-associated protein EspB: weak evidence
- sigG, ECF RNA polymerase sigma factor SigG: weak evidence
